Folate biosynthesis in an organism that the file does not name
Subsystem of OptFlux repository model iAL1006, a genome-scale metabolic model of an organism that the file does not name. It holds 24 reactions and 20 genes.

- 5,10-methylenetetrahydrofolate_C20H23N7O6 + NAD(+)_C21H27N7O14P2 -> NADH_C21H29N7O14P2 + 5,10-methenyltetrahydrofolate_C20H21N7O6 in the cytosol. 5,10-methylenetetrahydrofolate:NAD+ oxidoreductase (EC 1.5.1.15), encoded by Pc12g03360.
- H2O_H2O + 5,10-methenyltetrahydrofolate_C20H21N7O6 + N(1)-(5-phospho-D-ribosyl)glycinamide_C7H15N2O8P -> tetrahydrofolate_C19H23N7O6 + N(2)-formyl-N(1)-(5-phospho-D-ribosyl)glycinamide_C8H15N2O9P in the cytosol. 10-formyltetrahydrofolate:5'-phosphoribosylglycinamide formyltransferase (EC 2.1.2.2), encoded by Pc22g21160.
- tetrahydrofolate_C19H23N7O6 + L-glutamate_C5H9NO4 + ATP_C10H16N5O13P3 -> phosphate_H3O4P + tetrahydrofolyl-(Glu)n_C24H30N8O9 + ADP_C10H15N5O10P2 in the cytosol. folylpolyglutamate synthetase (EC 6.3.2.17), encoded by Pc13g07660.
- H2O_H2O + 5,10-methylenetetrahydrofolate_C20H23N7O6 + glycine_C2H5NO2 <-> tetrahydrofolate_C19H23N7O6 + L-serine_C3H7NO3 in the cytosol. 5,10-methylenetetrahydrofolate:glycine hydroxymethyltransferase (EC 2.1.2.1), encoded by Pc12g16020.
- chorismate_C10H10O6 + L-glutamine_C5H10N2O3 -> 4-amino-4-deoxychorismate_C10H11NO5 + L-glutamate_C5H9NO4 in the cytosol. chorismate:L-glutamine aminotransferase (EC 2.6.1.85), encoded by Pc20g11550.
- 4-amino-4-deoxychorismate_C10H11NO5 -> pyruvate_C3H4O3 + 4-aminobenzoate_C7H7NO2 in the cytosol. 4-amino-4-deoxychorismate pyruvate-lyase (EC 4.1.3.38), encoded by Pc20g11550.
- (2-amino-4-hydroxy-7,8-dihydropteridin-6-yl)methyl trihydrogen diphosphate_C7H11N5O8P2 + 4-aminobenzoate_C7H7NO2 -> dihydropteroate_C14H14N6O3 + diphosphate_H4O7P2 in the cytosol. 2-amino-4-hydroxy-6-hydroxymethyl-7,8-dihydropteridine-diphosphate:4-aminobenzoate-2-amino-4-hydroxydihydropteridine-6-methenyltransferase (EC 2.5.1.15), encoded by Pc22g19630.
- L-glutamate_C5H9NO4 + dihydropteroate_C14H14N6O3 + ATP_C10H16N5O13P3 -> phosphate_H3O4P + dihydrofolate_C19H21N7O6 + ADP_C10H15N5O10P2 in the cytosol. 7,8-dihydropteroate:L-glutamate ligase (ADP-forming) (EC 6.3.2.12), encoded by Pc22g17760.
- 2-amino-6-(hydroxymethyl)-7,8-dihydropteridin-4-ol_C7H9N5O2 + 4-aminobenzoate_C7H7NO2 -> H2O_H2O + dihydropteroate_C14H14N6O3 in the cytosol. 2-amino-4-hydroxy-6-hydroxymethyl-7,8-dihydropteridine:4-aminobenzoate-2-amino-4-hydroxydihydropteridine-6-methenyltransferase (EC 2.5.1.15), encoded by Pc22g19630.
- H2O_H2O + GTP_C10H16N5O14P3 -> 7,8-dihydroneopterin 3'-triphosphate_C9H16N5O13P3 + formate_CH2O2 in the cytosol. GTP 7,8-8,9-dihydrolase (EC 3.5.4.16), encoded by Pc20g04620 or Pc21g16300.
- 7,8-dihydroneopterin 3'-triphosphate_C9H16N5O13P3 -> 3 phosphate_H3O4P + 7,8-dihydroneopterin_C9H13N5O4 in the cytosol. 2-amino-4-hydroxy-6-(erythro-1,2,3-trihydroxypropyl)dihydropteridine triphosphate phosphohydrolase (alkaline optimum) (EC 3.1.3.1), encoded by Pc22g06490 or Pc18g04190.
- 7,8-dihydroneopterin_C9H13N5O4 -> 2-amino-6-(hydroxymethyl)-7,8-dihydropteridin-4-ol_C7H9N5O2 + glycolaldehyde_C2H4O2 in the cytosol. 2-amino-4-hydroxy-6-(D-erythro-1,2,3-trihydroxypropyl)-7,8-dihydropteridine glycolaldehyde-lyase (EC 4.1.2.25), encoded by Pc22g19630.
- 2-amino-6-(hydroxymethyl)-7,8-dihydropteridin-4-ol_C7H9N5O2 + ATP_C10H16N5O13P3 -> AMP_C10H14N5O7P + (2-amino-4-hydroxy-7,8-dihydropteridin-6-yl)methyl trihydrogen diphosphate_C7H11N5O8P2 in the cytosol. ATP:2-amino-4-hydroxy-6-hydroxymethyl-7,8-dihydropteridine 6'-pyrophosphotransferase (EC 2.7.6.3), encoded by Pc22g19630.
- H2O_H2O + 10-formyltetrahydrofolate_C20H23N7O7 -> tetrahydrofolate_C19H23N7O6 + formate_CH2O2 in the cytosol. 10-formyltetrahydrofolate amidohydrolase (EC 3.5.1.10), encoded by Pc20g01960.
- N(1)-(5-phospho-D-ribosyl)glycinamide_C7H15N2O8P + 10-formyltetrahydrofolate_C20H23N7O7 -> tetrahydrofolate_C19H23N7O6 + N(2)-formyl-N(1)-(5-phospho-D-ribosyl)glycinamide_C8H15N2O9P in the cytosol. 10-formyltetrahydrofolate:5'-phosphoribosylglycinamide formyltransferase (EC 2.1.2.2), encoded by Pc22g21160.
- ATP_C10H16N5O13P3 + 10-formyltetrahydrofolate_C20H23N7O7 -> ADP_C10H15N5O10P2 + phosphate_H3O4P + 5-methyltetrahydrofolate_C20H25N7O6 in the mitochondria. 5-formyltetrahydrofolate cyclo-ligase (EC 6.3.3.2), encoded by Pc20g01330.
- ATP_C10H16N5O13P3 + formate_CH2O2 + tetrahydrofolate_C19H23N7O6 -> ADP_C10H15N5O10P2 + phosphate_H3O4P + 10-formyltetrahydrofolate_C20H23N7O7 in the mitochondria. formate:tetrahydrofolate ligase (ADP-forming) (EC 6.3.4.3), encoded by Pc20g03600.
- 10-formyltetrahydrofolate_C20H23N7O7 -> H2O_H2O + 5,10-methenyltetrahydrofolate_C20H21N7O6 in the mitochondria. 5,10-methenyltetrahydrofolate 5-hydrolase (decyclizing) (EC 3.5.4.9), encoded by Pc20g03600.
- H2O_H2O + glycine_C2H5NO2 + 5,10-methylenetetrahydrofolate_C20H23N7O6 <-> L-serine_C3H7NO3 + tetrahydrofolate_C19H23N7O6 in the mitochondria. 5,10-methylenetetrahydrofolate:glycine hydroxymethyltransferase (EC 2.1.2.1), encoded by Pc13g05010.
- NADPH_C21H30N7O17P3 + dihydrofolate_C19H21N7O6 <-> NADP(+)_C21H28N7O17P3 + tetrahydrofolate_C19H23N7O6 in the mitochondria. 5,6,7,8-tetrahydrofolate:NADP+ oxidoreductase (EC 1.5.1.3), encoded by Pc13g03650 or Pc20g03140.
- NADP(+)_C21H28N7O17P3 + 5,10-methylenetetrahydrofolate_C20H23N7O6 -> 5,10-methenyltetrahydrofolate_C20H21N7O6 + NADPH_C21H30N7O17P3 in the mitochondria. 5,10-methylenetetrahydrofolate:NADP+ oxidoreductase (EC 1.5.1.5), encoded by Pc20g03600.
- NADPH_C21H30N7O17P3 + 5,10-methylenetetrahydrofolate_C20H23N7O6 -> NADP(+)_C21H28N7O17P3 + 5-methyltetrahydrofolate_C20H25N7O6 in the mitochondria. 5-methyltetrahydrofolate:NADP+ oxidoreductase (EC 1.5.1.20), encoded by Pc15g00480 or Pc21g15910.
- NADP(+)_C21H28N7O17P3 + dihydrofolate_C19H21N7O6 <-> NADPH_C21H30N7O17P3 + folates in the mitochondria. 5,6,7,8-tetrahydrofolate:NADP+ oxidoreductase (EC 1.5.1.3), encoded by Pc13g03650 or Pc20g03140.
- 10-formyltetrahydrofolate_C20H23N7O7 + L-methionyl-tRNA(Met) -> N-formylmethionyl-tRNA(fMet) + tetrahydrofolate_C19H23N7O6 in the mitochondria. 10-formyltetrahydrofolate:L-methionyl-tRNA N-formyltransferase (EC 2.1.2.9), encoded by Pc14g01950.

Genes: Pc12g03360, Pc22g19630, Pc22g06490, Pc18g04190, Pc20g04620, Pc21g16300, Pc13g07660, Pc20g01330, Pc20g03600, Pc15g00480, Pc21g15910, Pc22g17760, Pc13g03650, Pc20g03140, Pc20g11550, Pc20g01960, Pc14g01950, Pc13g05010, Pc22g21160, Pc12g16020